Metabolic pathway for muconic acid production in Corynebacterium glutamicum
Corynebacterium Cell Factory Design and Culture Process Optimization for Muconic Acid Biosynthesis. Han-Na Lee, et al. Sci Rep. 2018;8:18041. PMC6303301, Figure 1

Metabolic pathway for muconic acid production in Corynebacterium glutamicum. The red lines represent the engineered path, and the blue text represents disrupted genes. Dashed arrows indicate multiple enzyme reactions. PEP, phosphoenolpyruvate; E4P, erythrose 4-phophate; DAHP, 3-deoxy-D-arabino-heptulosonate-7-phosphate; 3-DHQ, 3-dehydroquinate; 3-DHS, 3-dehydroshikimate; PCA, protocatechuate; CA, catechol, MA, muconic acid. Genes and coded enzymes: aroF and aroG, phospho-2-dehydro-3-deoxyheptonate aldolase; aroB, DHQ synthase; qsuC, shikimate/quinate dehydratase; aroE, shikimate 5-dehydrogenase; qsuB, phosphate isomerase; pcaG/H, PCA deoxygenase α/β subunits; aroYopt/kpdBDopt, codon-optimized PCA decarboxylase and subunits; catA, CA 1,2-dioxygenase; catB, chloromuconate cycloisomerase.

Automatic matches of the figure's words to Homo sapiens gene names (unchecked): PAEP, TYRP1, FLVCR1, CYP19A1
